EC 5.3.99.6: allene-oxide cyclase

Reaction catalysed:
- (9Z,13S,15Z)-12,13-epoxyoctadeca-9,11,15-trienoate = (9S,13S,15Z)-12-oxophyto-10,15-dienoate
Comments:
- Allene oxides formed by the action of EC 4.2.1.92 are converted into cyclopentenone derivatives.
Class: Isomerases (EC 5.-.-.-) > Intramolecular oxidoreductases (EC 5.3.-.-) > Other intramolecular oxidoreductases (EC 5.3.99.-)
Rhea reactions: (9Z,13S,15Z)-12,13-epoxyoctadeca-9,11,15-trienoate = (9S,13S,15Z)-12-oxophyto-10,15-dienoate (RHEA:22592)
Cofactors recorded on its proteins: heme b (1)
Pathways recorded on its proteins:
- Lipid metabolism; polyunsaturated fatty acid biosynthesis (2)

Swiss-Prot proteins (7 in 4 organisms):
- Arabidopsis thaliana (Mouse-ear cress): AOC1 (Q9LS03), AOC2 (Q9LS02), AOC3 (Q9LS01), AOC4 (Q93ZC5)
- Oryza sativa subsp. indica (Rice): AOC (A2XID3)
- Oryza sativa subsp. japonica (Rice): AOC (Q75KD7)
- Solanum lycopersicum (Tomato) (Lycopersicon esculentum): AOS3 (Q8GZP5)
